Curated chemical-gene interactions, Comparative Toxicogenomics Database
Organism: Canis lupus familiaris

Interactions in context:
- the compound inhibits the reaction [[EGF protein co-treated with INS protein] results in increased phosphorylation of MAPK1 protein] (PMID 12639917)
- the compound inhibits the reaction [[EGF protein co-treated with INS protein] results in increased phosphorylation of MAPK3 protein] (PMID 12639917)
- the compound inhibits the reaction [HGF protein results in increased phosphorylation of MAPK1 protein] (PMID 12639917)
- the compound inhibits the reaction [HGF protein results in increased phosphorylation of MAPK3 protein] (PMID 12639917)
- the compound inhibits the reaction [[Colforsin co-treated with INS protein] results in increased phosphorylation of MAPK1 protein] (PMID 12639917)
- the compound inhibits the reaction [[Colforsin co-treated with INS protein] results in increased phosphorylation of MAPK3 protein] (PMID 12639917)
- the compound inhibits the reaction [INS protein results in increased phosphorylation of MAPK1 protein] (PMID 12639917)
- the compound inhibits the reaction [INS protein results in increased phosphorylation of MAPK3 protein] (PMID 12639917)
- the compound inhibits the reaction [[Tetradecanoylphorbol Acetate co-treated with INS protein] results in increased phosphorylation of MAPK1 protein] (PMID 12639917)
- the compound inhibits the reaction [[Tetradecanoylphorbol Acetate co-treated with INS protein] results in increased phosphorylation of MAPK3 protein] (PMID 12639917)
- the compound inhibits the reaction [[TSHB protein co-treated with INS protein] results in increased phosphorylation of MAPK1 protein] (PMID 12639917)
- the compound inhibits the reaction [[TSHB protein co-treated with INS protein] results in increased phosphorylation of MAPK3 protein] (PMID 12639917)
- the compound inhibits the reaction [Arsenic Trioxide results in increased phosphorylation of and results in increased activity of MAPK1 protein] (PMID 23236503)
- the compound inhibits the reaction [Arsenic Trioxide results in increased phosphorylation of and results in increased activity of MAPK3 protein] (PMID 23236503)

Compound: 2-(2-amino-3-methoxyphenyl)-4H-1-benzopyran-4-one (MeSH C093973)
